FERROCYTOCHROME-B5 (cpd27031) in ModelSEED biochemistry

formula C34H30FeN4O4R, charge -2; SMILES [*][Fe-2]123[n]4c5c(C)c(C=C)c4C=C4C(C)=C(C=C)C(=[N+]41)C=c1c(C)c(CCC(=O)[O-])c([n]12)=CC1=[N+]3C(=C5)C(C)=C1CCC(=O)[O-]

Synonyms: a ferrocytochrome b5; a reduced cytochrome b5

MetaCyc FERROCYTOCHROME-B5

Formed in:
- L-Ascorbate + FERRICYTOCHROME-B5 <=> 2 H+ + Ascorbate radical + FERROCYTOCHROME-B5 (rxn16998, EC 1.10.2.1)
- NADH + 2 FERRICYTOCHROME-B5 <=> NAD + H+ + 2 FERROCYTOCHROME-B5 (rxn19356, EC 1.6.2.2)
- NADH + O2 + 5alpha-Cholesta-7,24-dien-3beta-ol + FERRICYTOCHROME-B5 <=> H2O + NAD + 7-Dehydrodesmosterol + FERROCYTOCHROME-B5 (rxn22214, EC 1.3.3.-)
- NADH + O2 + H+ + 4alpha-hydroxymethyl,4beta,14alpha-dimethyl-9beta,19-cyclo-5alpha-ergost-24(241)-en-3beta-ol + FERRICYTOCHROME-B5 <=> 2 H2O + NAD + 4alpha-formyl,4beta,14alpha-dimethyl-9beta,19-cyclo-5alpha-ergost-24(241)-en-3beta-ol + FERROCYTOCHROME-B5 (rxn22236, EC 1.14.13.-)
- NADH + O2 + H+ + 24-Methylenecycloartanol + FERRICYTOCHROME-B5 <=> H2O + NAD + 4alpha-hydroxymethyl,4beta,14alpha-dimethyl-9beta,19-cyclo-5alpha-ergost-24(241)-en-3beta-ol + FERROCYTOCHROME-B5 (rxn22237, EC 1.14.13.-)
- NADH + O2 + 4alpha-formyl,4beta,14alpha-dimethyl-9beta,19-cyclo-5alpha-ergost-24(241)-en-3beta-ol + FERRICYTOCHROME-B5 <=> H2O + NAD + 4alpha-carboxy-4beta,14alpha-dimethyl-9beta,19-cyclo-5alpha-ergost-24(241)-en-3beta-ol + FERROCYTOCHROME-B5 (rxn22238, EC 1.14.13.-)
- NADH + O2 + H+ + 24-Methylene lophenol + FERRICYTOCHROME-B5 <=> H2O + NAD + 4alpha-hydroxymethyl-ergosta-7,24(241)-dien-3beta-ol + FERROCYTOCHROME-B5 (rxn22241, EC 1.14.13.-)
- NADH + O2 + H+ + 4alpha-hydroxymethyl-ergosta-7,24(241)-dien-3beta-ol + FERRICYTOCHROME-B5 <=> 2 H2O + NAD + 4alpha-formyl-ergosta-7,24(241)-dien-3beta-ol + FERROCYTOCHROME-B5 (rxn22242, EC 1.14.13.-)
- NADH + O2 + 4alpha-formyl-ergosta-7,24(241)-dien-3beta-ol + FERRICYTOCHROME-B5 <=> H2O + NAD + 4alpha-carboxy-ergosta-7,24(241)-dien-3beta-ol + FERROCYTOCHROME-B5 (rxn22243, EC 1.14.13.-)
- NADH + O2 + H+ + 24-Ethylidene lophenol + FERRICYTOCHROME-B5 <=> H2O + NAD + 4alpha-hydroxymethyl-stigmasta-7,24(241)-dien-3beta-ol + FERROCYTOCHROME-B5 (rxn22246, EC 1.14.13.-)
- NADH + O2 + H+ + 4alpha-hydroxymethyl-stigmasta-7,24(241)-dien-3beta-ol + FERRICYTOCHROME-B5 <=> 2 H2O + NAD + 4alpha-formyl-stigmasta-7,24(241)-dien-3beta-ol + FERROCYTOCHROME-B5 (rxn22247, EC 1.14.13.-)
- NADH + O2 + 4alpha-formyl-stigmasta-7,24(241)-dien-3beta-ol + FERRICYTOCHROME-B5 <=> H2O + NAD + 4alpha-carboxy-stigmasta-7,24(241)-dien-3beta-ol + FERROCYTOCHROME-B5 (rxn22248, EC 1.14.13.-)
- NADH + O2 + H+ + Cycloartenol + FERRICYTOCHROME-B5 <=> H2O + NAD + 30-hydroxycycloartenol + FERROCYTOCHROME-B5 (rxn22256, EC 1.14.13.-)
- NADH + O2 + H+ + 30-hydroxycycloartenol + FERRICYTOCHROME-B5 <=> 2 H2O + NAD + 4alpha-formyl,4beta,14alpha-dimethyl-9beta,19-cyclo-5alpha-cholest-24-en-3beta-ol + FERROCYTOCHROME-B5 (rxn22257, EC 1.14.13.-)
- NADH + O2 + 4alpha-formyl,4beta,14alpha-dimethyl-9beta,19-cyclo-5alpha-cholest-24-en-3beta-ol + FERRICYTOCHROME-B5 <=> H2O + NAD + 4alpha-carboxy,4beta,14alpha-dimethyl-9beta,19-cyclo-5alpha-cholest-24-en-3beta-ol + FERROCYTOCHROME-B5 (rxn22258, EC 1.14.13.-)
- NADH + O2 + H+ + 24-dehydrolophenol + FERRICYTOCHROME-B5 <=> H2O + NAD + 4alpha-hydroxymethyl-5alpha-cholesta-7,24-dien-3beta-ol + FERROCYTOCHROME-B5 (rxn22269, EC 1.14.13.-)
- NADH + O2 + H+ + 4alpha-hydroxymethyl-5alpha-cholesta-7,24-dien-3beta-ol + FERRICYTOCHROME-B5 <=> 2 H2O + NAD + 4alpha-formyl-5alpha-cholesta-7,24-dien-3beta-ol + FERROCYTOCHROME-B5 (rxn22270, EC 1.14.13.-)
- NADH + O2 + 4alpha-formyl-5alpha-cholesta-7,24-dien-3beta-ol + FERRICYTOCHROME-B5 <=> H2O + NAD + 4alpha-carboxy-5alpha-cholesta-7,24-dien-3beta-ol + FERROCYTOCHROME-B5 (rxn22271, EC 1.14.13.-)
Consumed in:
- O2 + 2 H+ + CMP-N-acetylneuraminate + 2 FERROCYTOCHROME-B5 <=> H2O + CMP-NeuNGc + 2 FERRICYTOCHROME-B5 (rxn17117, EC 1.14.18.2)
- O2 + 2 H+ + strcoa + 2 FERROCYTOCHROME-B5 <=> 2 H2O + cis-octadec-9-enoyl-coa + 2 FERRICYTOCHROME-B5 (rxn17118, EC 1.14.19.1)
- O2 + 2 H+ + Palmitoyl-CoA + 2 FERROCYTOCHROME-B5 <=> 2 H2O + 16:1-delta9-CoA + 2 FERRICYTOCHROME-B5 (rxn21018, EC 1.14.99.1)
- O2 + 2 H+ + (11Z,14Z)-Icosadienoyl-CoA + 2 FERROCYTOCHROME-B5 <=> 2 H2O + 8,11,14-Icosatrienoyl-CoA + 2 FERRICYTOCHROME-B5 (rxn40493, EC 1.14.19.-)
- O2 + 2 H+ + 4alpha-hydroxymethyl-4beta-methyl-5alpha-cholesta-8-en-3beta-ol + 2 FERROCYTOCHROME-B5 <=> 2 H2O + 4alpha-formyl-4beta-methyl-5alpha-cholesta-8-en-3beta-ol + 2 FERRICYTOCHROME-B5 (rxn40495)
- 3 O2 + 5 H+ + 4,4-Dimethyl-5alpha-cholesta-8-en-3beta-ol + 6 FERROCYTOCHROME-B5 <=> 4 H2O + 4alpha-carboxy-4beta-methyl-5alpha-cholesta-8-en-3beta-ol + 6 FERRICYTOCHROME-B5 (rxn40517, EC 1.14.18.9)
- 3 O2 + 5 H+ + 14-Demethyllanosterol + 6 FERROCYTOCHROME-B5 <=> 4 H2O + 4alpha-Methylzymosterol-4-carboxylate + 6 FERRICYTOCHROME-B5 (rxn40582)
- O2 + 2 H+ + 1-18:2-2-18:1-phosphatidylcholine + 2 FERROCYTOCHROME-B5 <=> 2 H2O + 1-18:3-2-18:1-phosphatidylcholine + 2 FERRICYTOCHROME-B5 (rxn40623, EC 1.14.19.25)
- O2 + 2 H+ + Myristoyl-CoA + 2 FERROCYTOCHROME-B5 <=> 2 H2O + (11Z)-Tetradecenoyl-CoA + 2 FERRICYTOCHROME-B5 (rxn40685, EC 1.14.19.5)
- O2 + 2 H+ + 24-dehydrolophenol + 2 FERROCYTOCHROME-B5 <=> H2O + 4alpha-hydroxymethyl-5alpha-cholesta-7,24-dien-3beta-ol + 2 FERRICYTOCHROME-B5 (rxn40727)
- O2 + 2 H+ + 2 FERROCYTOCHROME-B5 + Linoleoyl-groups <=> 2 H2O + 2 FERRICYTOCHROME-B5 + Punicoyl-Lipid (rxn40738, EC 1.14.19.16)
- O2 + 2 H+ + 2 FERROCYTOCHROME-B5 + Gamma-linolenoyl-groups <=> 2 H2O + 2 FERRICYTOCHROME-B5 + CPD-17278 (rxn40830)
- O2 + 2 H+ + (7Z,10Z,13Z,16Z)-Docosatetraenoyl-CoA + 2 FERROCYTOCHROME-B5 <=> 2 H2O + (4Z,7Z,10Z,13Z,16Z)-Docosapentaenoyl-CoA + 2 FERRICYTOCHROME-B5 (rxn40842)
- O2 + 2 H+ + 2 FERROCYTOCHROME-B5 + CPD-17284 <=> 2 H2O + 2 FERRICYTOCHROME-B5 + CPD-17282 (rxn41022)
- O2 + H+ + 4alpha-formyl-stigmasta-7,24(241)-dien-3beta-ol + 2 FERROCYTOCHROME-B5 <=> H2O + 4alpha-carboxy-stigmasta-7,24(241)-dien-3beta-ol + 2 FERRICYTOCHROME-B5 (rxn41175)
- O2 + 2 H+ + 2 FERROCYTOCHROME-B5 + Phytoceramides <=> H2O + Alpha-hydroxyphytoceramides + 2 FERRICYTOCHROME-B5 (rxn41318, EC 1.14.18.6)
- 3 O2 + 5 H+ + 24-Methylene lophenol + 6 FERROCYTOCHROME-B5 <=> 4 H2O + 4alpha-carboxy-ergosta-7,24(241)-dien-3beta-ol + 6 FERRICYTOCHROME-B5 (rxn41425, EC 1.14.18.M4)
- O2 + 2 H+ + 2 FERROCYTOCHROME-B5 + CPD-17404 <=> H2O + 2 FERRICYTOCHROME-B5 + CPD-17400 (rxn41445, EC 1.14.18.4)
- O2 + 2 H+ + 1-(9Z,12Z-octadecadienoyl)-2-(9Z,12Z,15Z-octadecatrienoyl)-sn-glycero-3-phosphocholine + 2 FERROCYTOCHROME-B5 <=> 2 H2O + 1,2-(9Z,12Z,15Z-octadecatrienoyl)-sn-glycero-3-phosphocholine + 2 FERRICYTOCHROME-B5 (rxn41503)
- O2 + 2 H+ + 1,2-(9Z,12Z-octadecadienoyl)-sn-glycero-3-phosphocholine + 2 FERROCYTOCHROME-B5 <=> 2 H2O + 1-(9Z,12Z-octadecadienoyl)-2-(9Z,12Z,15Z-octadecatrienoyl)-sn-glycero-3-phosphocholine + 2 FERRICYTOCHROME-B5 (rxn41517)
- O2 + 2 H+ + 1,2-(9Z-octadecenoyl)-sn-glycero-3-phosphocholine + 2 FERROCYTOCHROME-B5 <=> 2 H2O + 1-18:2-2-18:1-phosphatidylcholine + 2 FERRICYTOCHROME-B5 (rxn41575, EC 1.14.19.22)
- O2 + 2 H+ + 2 FERROCYTOCHROME-B5 + (9E)-dodecenoyl-CoA <=> 2 H2O + 2 FERRICYTOCHROME-B5 + (8E,10E)-dodeca-8,10-dienoyl-CoA (rxn41634)
- O2 + 2 H+ + 2 FERROCYTOCHROME-B5 + CPD-17484 <=> 2 H2O + 2 FERRICYTOCHROME-B5 + CPD-17483 (rxn41660, EC 1.14.19.bc)
- O2 + 2 H+ + 2 FERROCYTOCHROME-B5 + Linoleoyl-groups <=> H2O + 2 FERRICYTOCHROME-B5 + Glycerolipid-vernolate (rxn42018, EC 1.14.18.-)
- O2 + 2 H+ + 2 FERROCYTOCHROME-B5 + Oleoyl-groups <=> 2 H2O + 2 FERRICYTOCHROME-B5 + CPD-17285 (rxn42112, EC 1.14.19.34)
- O2 + 2 H+ + Alpha-linolenoyl-groups + 2 FERROCYTOCHROME-B5 <=> 2 H2O + 2 FERRICYTOCHROME-B5 + Coniferonoyl-Lipid (rxn42179, EC 1.14.19.12)
- O2 + 2 H+ + (11Z,14Z)-Icosadienoyl-CoA + 2 FERROCYTOCHROME-B5 <=> 2 H2O + (5Z,11Z,14Z)-icosa-5,11,14-trienoyl-CoA + 2 FERRICYTOCHROME-B5 (rxn42239, EC 1.14.19.37)
- 3 O2 + 5 H+ + 24-Methylenecycloartanol + 6 FERROCYTOCHROME-B5 <=> 4 H2O + 4alpha-carboxy-4beta,14alpha-dimethyl-9beta,19-cyclo-5alpha-ergost-24(241)-en-3beta-ol + 6 FERRICYTOCHROME-B5 (rxn42335, EC 1.14.18.M5)
- O2 + 2 H+ + 2 FERROCYTOCHROME-B5 + CPD-17363 <=> 2 H2O + 2 FERRICYTOCHROME-B5 + CPD-17366 (rxn42446, EC 1.14.19.31)
- O2 + 2 H+ + (9Z,12Z,15Z,18Z)-Tetracosatetraenoyl-CoA + 2 FERROCYTOCHROME-B5 <=> 2 H2O + (6Z,9Z,12Z,15Z,18Z)-Tetracosapentaenoyl-CoA + 2 FERRICYTOCHROME-B5 (rxn42505, EC 1.14.19.3)
- O2 + 2 H+ + 2 FERROCYTOCHROME-B5 + CPD-17283 <=> 2 H2O + 2 FERRICYTOCHROME-B5 + CPD-17284 (rxn42560, EC 1.14.19.30)
- O2 + 2 H+ + (9Z,12Z,15Z,18Z,21Z)-Tetracosaheptaenoyl-CoA + 2 FERROCYTOCHROME-B5 <=> 2 H2O + (6Z,9Z,12Z,15Z,18Z,21Z)-Tetracosahexaenoyl-CoA + 2 FERRICYTOCHROME-B5 (rxn42577)
- O2 + 2 H+ + 2 FERROCYTOCHROME-B5 + CPD-17278 <=> 2 H2O + 2 FERRICYTOCHROME-B5 + CPD-17279 (rxn42627, EC 1.14.19.38)
- O2 + 2 H+ + 5alpha-Cholesta-7,24-dien-3beta-ol + 2 FERROCYTOCHROME-B5 <=> 2 H2O + 7-Dehydrodesmosterol + 2 FERRICYTOCHROME-B5 (rxn42628, EC 1.14.19.20)
- O2 + 2 H+ + 24-Methylene lophenol + 2 FERROCYTOCHROME-B5 <=> H2O + 4alpha-hydroxymethyl-ergosta-7,24(241)-dien-3beta-ol + 2 FERRICYTOCHROME-B5 (rxn42717)
- O2 + 2 H+ + Palmitoyl-CoA + 2 FERROCYTOCHROME-B5 <=> 2 H2O + 2 FERRICYTOCHROME-B5 + (11Z)-hexadecenoyl-CoA (rxn42762)
- O2 + 2 H+ + 7alpha-Hydroxycholest-4-en-3-one + 2 FERROCYTOCHROME-B5 <=> H2O + 7alpha,12alpha-Dihydroxycholest-4-en-3-one + 2 FERRICYTOCHROME-B5 (rxn42887, EC 1.14.18.8)
- O2 + H+ + 4alpha-formyl,4beta,14alpha-dimethyl-9beta,19-cyclo-5alpha-cholest-24-en-3beta-ol + 2 FERROCYTOCHROME-B5 <=> H2O + 4alpha-carboxy,4beta,14alpha-dimethyl-9beta,19-cyclo-5alpha-cholest-24-en-3beta-ol + 2 FERRICYTOCHROME-B5 (rxn42911)
- O2 + 2 H+ + 2 FERROCYTOCHROME-B5 + CPD-17354 <=> 2 H2O + 2 FERRICYTOCHROME-B5 + CPD-17355 (rxn42914)
- O2 + 2 H+ + 1-(9Z-octadecenoyl)-2-(9Z,12Z-octadecadienoyl)-sn-glycero-3-phosphocholine + 2 FERROCYTOCHROME-B5 <=> 2 H2O + 1,2-(9Z,12Z-octadecadienoyl)-sn-glycero-3-phosphocholine + 2 FERRICYTOCHROME-B5 (rxn43005)
- O2 + 2 H+ + 4alpha-methyl-cholesta-8-enol + 2 FERROCYTOCHROME-B5 <=> H2O + 4alpha-hydroxymethyl-5alpha-cholesta-8-en-3beta-ol + 2 FERRICYTOCHROME-B5 (rxn43116)
- O2 + 2 H+ + 24-Methylenecycloartanol + 2 FERROCYTOCHROME-B5 <=> H2O + 4alpha-hydroxymethyl,4beta,14alpha-dimethyl-9beta,19-cyclo-5alpha-ergost-24(241)-en-3beta-ol + 2 FERRICYTOCHROME-B5 (rxn43134)
- O2 + 2 H+ + 1-18:3-2-18:1-phosphatidylcholine + 2 FERROCYTOCHROME-B5 <=> 2 H2O + 1-18:3-2-18:2-phosphatidylcholine + 2 FERRICYTOCHROME-B5 (rxn43147)
- 3 O2 + 5 H+ + 24-Ethylidene lophenol + 6 FERROCYTOCHROME-B5 <=> 4 H2O + 4alpha-carboxy-stigmasta-7,24(241)-dien-3beta-ol + 6 FERRICYTOCHROME-B5 (rxn43182)
- O2 + 2 H+ + 2 FERROCYTOCHROME-B5 + Phytoceramides <=> 2 H2O + 2 FERRICYTOCHROME-B5 + 4-Hydroxysphing-8Z-enine-ceramides (rxn43251, EC 1.14.19.29)
- O2 + 2 H+ + 4,4-Dimethyl-5alpha-cholest-7-en-3beta-ol + 2 FERROCYTOCHROME-B5 <=> H2O + 4beta-Hydroxymethyl-4alpha-methyl-5alpha-cholest-7-en-3beta-ol + 2 FERRICYTOCHROME-B5 (rxn43255)
- O2 + H+ + 4alpha-formyl-4beta-methyl-5alpha-cholesta-8,24-dien-3beta-ol + 2 FERROCYTOCHROME-B5 <=> H2O + 4alpha-Methylzymosterol-4-carboxylate + 2 FERRICYTOCHROME-B5 (rxn43309)
- O2 + 2 H+ + 4,4-Dimethyl-5alpha-cholesta-8-en-3beta-ol + 2 FERROCYTOCHROME-B5 <=> H2O + 4alpha-hydroxymethyl-4beta-methyl-5alpha-cholesta-8-en-3beta-ol + 2 FERRICYTOCHROME-B5 (rxn43332)
- O2 + 2 H+ + 2 FERROCYTOCHROME-B5 + Oleoyl-groups <=> 2 H2O + 2 FERRICYTOCHROME-B5 + Linoleoyl-groups (rxn43617)
- O2 + 2 H+ + Linoleoyl-CoA + 2 FERROCYTOCHROME-B5 <=> 2 H2O + gamma-Linolenoyl-CoA + 2 FERRICYTOCHROME-B5 (rxn43659)
- O2 + 2 H+ + 1-(9Z-octadecenoyl)-2-(9Z,12Z-octadecadienoyl)-sn-glycero-3-phosphocholine + 2 FERROCYTOCHROME-B5 <=> 2 H2O + 1-(9Z-octadecenoyl)-2-(9Z,12Z,15Z-octadecatrienoyl)-sn-glycero-3-phosphocholine + 2 FERRICYTOCHROME-B5 (rxn43816)
- O2 + 2 H+ + (11Z)-Tetradecenoyl-CoA + 2 FERROCYTOCHROME-B5 <=> 2 H2O + 2 FERRICYTOCHROME-B5 + (10E,12E)-tetradec-10,12-dienoyl-CoA (rxn43882)
- O2 + 2 H+ + 2 FERROCYTOCHROME-B5 + Linoleoyl-groups <=> 2 H2O + Alpha-linolenoyl-groups + 2 FERRICYTOCHROME-B5 (rxn44091)
- O2 + 2 H+ + 2 FERROCYTOCHROME-B5 + Linoleoyl-groups <=> 2 H2O + 2 FERRICYTOCHROME-B5 + pinolenoyl-lipid (rxn44106)
- O2 + 2 H+ + 16:2-delta9,12-CoA + 2 FERROCYTOCHROME-B5 <=> 2 H2O + 16:3-delta9,12,15-CoA + 2 FERRICYTOCHROME-B5 (rxn44136, EC 1.14.19.13)
- O2 + 2 H+ + 1-ACYL-2-OLEOYL-SN-GLYCERO-3-PHOSPHOCHOL + 2 FERROCYTOCHROME-B5 <=> H2O + 1-ACYL-2-S-12-HYDROXYOLEOYL-SN-GLYCE + 2 FERRICYTOCHROME-B5 (rxn44138)
- O2 + 2 H+ + 1-ACYL-2-OLEOYL-SN-GLYCERO-3-PHOSPHOCHOL + 2 FERROCYTOCHROME-B5 <=> 2 H2O + 1-ACYL-2-LINOLEOYL-SN-GLYCERO-3-PHOSPHOC + 2 FERRICYTOCHROME-B5 (rxn44149)
- O2 + 2 H+ + 4alpha-hydroxymethyl,4beta,14alpha-dimethyl-9beta,19-cyclo-5alpha-ergost-24(241)-en-3beta-ol + 2 FERROCYTOCHROME-B5 <=> 2 H2O + 4alpha-formyl,4beta,14alpha-dimethyl-9beta,19-cyclo-5alpha-ergost-24(241)-en-3beta-ol + 2 FERRICYTOCHROME-B5 (rxn44274)
- O2 + 2 H+ + 2 FERROCYTOCHROME-B5 + Gamma-linolenoyl-groups <=> 2 H2O + 2 FERRICYTOCHROME-B5 + CPD-17280 (rxn44284)
- O2 + 2 H+ + (7Z,10Z,13Z,16Z,19Z)-Docosapentaenoyl-CoA + 2 FERROCYTOCHROME-B5 <=> 2 H2O + (4Z,7Z,10Z,13Z,16Z,19Z)-Docosahexaenoyl-CoA + 2 FERRICYTOCHROME-B5 (rxn44333)
- O2 + H+ + 4alpha-formyl-5alpha-cholesta-8,24-dien-3beta-ol + 2 FERROCYTOCHROME-B5 <=> H2O + 4alpha-carboxy-5alpha-cholesta-8,24-dien-3beta-ol + 2 FERRICYTOCHROME-B5 (rxn44338)
- O2 + 2 H+ + 2 FERROCYTOCHROME-B5 + Glucosyl-acyl-sphinganines <=> 2 H2O + Glucocerebroside + 2 FERRICYTOCHROME-B5 (rxn44415, EC 1.14.19.17)
- O2 + 2 H+ + Myristoyl-CoA + 2 FERROCYTOCHROME-B5 <=> 2 H2O + (11E)-Tetradecenoyl-CoA + 2 FERRICYTOCHROME-B5 (rxn44460, EC 1.14.19.24)
- O2 + 2 H+ + Episterol + 2 FERROCYTOCHROME-B5 <=> 2 H2O + 5-Dehydroepisterol + 2 FERRICYTOCHROME-B5 (rxn44536)
- O2 + 2 H+ + ACYL-COA + 2 FERROCYTOCHROME-B5 <=> 2 H2O + 2 FERRICYTOCHROME-B5 + Cis-Delta-11-acyl-CoAs (rxn44582)
- 3 O2 + 5 H+ + 4-methylzymosterol + 6 FERROCYTOCHROME-B5 <=> 4 H2O + 4alpha-carboxy-5alpha-cholesta-8,24-dien-3beta-ol + 6 FERRICYTOCHROME-B5 (rxn44662)
- O2 + 2 H+ + 4alpha-hydroxymethyl-5alpha-cholesta-8,24-dien-3beta-ol + 2 FERROCYTOCHROME-B5 <=> 2 H2O + 4alpha-formyl-5alpha-cholesta-8,24-dien-3beta-ol + 2 FERRICYTOCHROME-B5 (rxn44733)
- O2 + 2 H+ + Palmitoyl-CoA + 2 FERROCYTOCHROME-B5 <=> 2 H2O + 2 FERRICYTOCHROME-B5 + (6Z)-hexadec-6-enoyl-CoA (rxn44736)
- O2 + 2 H+ + 24-Ethylidene lophenol + 2 FERROCYTOCHROME-B5 <=> H2O + 4alpha-hydroxymethyl-stigmasta-7,24(241)-dien-3beta-ol + 2 FERRICYTOCHROME-B5 (rxn44772)
- O2 + 2 H+ + 2 FERROCYTOCHROME-B5 + Palmitoleoyl-lipid <=> 2 H2O + 2 FERRICYTOCHROME-B5 + CPD-17413 (rxn44778)
- O2 + H+ + 4alpha-formyl,4beta,14alpha-dimethyl-9beta,19-cyclo-5alpha-ergost-24(241)-en-3beta-ol + 2 FERROCYTOCHROME-B5 <=> H2O + 4alpha-carboxy-4beta,14alpha-dimethyl-9beta,19-cyclo-5alpha-ergost-24(241)-en-3beta-ol + 2 FERRICYTOCHROME-B5 (rxn44857)
- O2 + 2 H+ + Sphinganine + 2 FERROCYTOCHROME-B5 <=> H2O + Phytosphingosine + 2 FERRICYTOCHROME-B5 (rxn44894, EC 1.14.18.5)
- O2 + 2 H+ + 4alpha-hydroxymethyl-5alpha-cholesta-8-en-3beta-ol + 2 FERROCYTOCHROME-B5 <=> 2 H2O + 4alpha-formyl-5alpha-cholesta-8-en-3beta-ol + 2 FERRICYTOCHROME-B5 (rxn45049)
- O2 + 2 H+ + CPD3DJ-82 + 2 FERROCYTOCHROME-B5 <=> H2O + 2 FERRICYTOCHROME-B5 + Phytoceramides (rxn45061)
- O2 + 2 H+ + cis-octadec-9-enoyl-coa + 2 FERROCYTOCHROME-B5 <=> 2 H2O + Linoleoyl-CoA + 2 FERRICYTOCHROME-B5 (rxn45103, EC 1.14.19.6)
- O2 + 2 H+ + alpha-Linolenoyl-CoA + 2 FERROCYTOCHROME-B5 <=> 2 H2O + Stearidonoyl-CoA + 2 FERRICYTOCHROME-B5 (rxn45123)
- O2 + 2 H+ + Lauroyl-CoA + 2 FERROCYTOCHROME-B5 <=> 2 H2O + 2 FERRICYTOCHROME-B5 + (9E)-dodecenoyl-CoA (rxn45216)
- O2 + 2 H+ + Palmitoyl-CoA + 2 FERROCYTOCHROME-B5 <=> 2 H2O + 2 FERRICYTOCHROME-B5 + (14Z)-hexadec-14-enoyl-CoA (rxn45230, EC 1.14.19.32)
- O2 + 2 H+ + Alpha-linolenoyl-groups + 2 FERROCYTOCHROME-B5 <=> 2 H2O + 2 FERRICYTOCHROME-B5 + CPD-17278 (rxn45396, EC 1.14.19.47)
- O2 + 2 H+ + 1,2-(9Z,12Z-octadecadienoyl)-sn-glycero-3-phosphocholine + 2 FERROCYTOCHROME-B5 <=> 2 H2O + 1-18:3-2-18:2-phosphatidylcholine + 2 FERRICYTOCHROME-B5 (rxn45400)
- O2 + 2 H+ + 16:1-delta9-CoA + 2 FERROCYTOCHROME-B5 <=> 2 H2O + 16:2-delta9,12-CoA + 2 FERRICYTOCHROME-B5 (rxn45453)
- O2 + 2 H+ + 2 FERROCYTOCHROME-B5 + Oleoyl-groups <=> H2O + 2 FERRICYTOCHROME-B5 + CPD-17396 (rxn45511)
- O2 + 2 H+ + CPD3DJ-82 + 2 FERROCYTOCHROME-B5 <=> H2O + 2 FERRICYTOCHROME-B5 + Alpha-hydroxydihydroceramides (rxn45694, EC 1.14.18.7)
- 3 O2 + 5 H+ + 24-dehydrolophenol + 6 FERROCYTOCHROME-B5 <=> 4 H2O + 4alpha-carboxy-5alpha-cholesta-7,24-dien-3beta-ol + 6 FERRICYTOCHROME-B5 (rxn45734)
- O2 + 2 H+ + Palmitoyl-CoA + 2 FERROCYTOCHROME-B5 <=> 2 H2O + 2 FERRICYTOCHROME-B5 + (14E)-hexadec-14-enoyl-CoA (rxn45759)
- O2 + 2 H+ + Lathosterol + 2 FERROCYTOCHROME-B5 <=> 2 H2O + Provitamin D3 + 2 FERRICYTOCHROME-B5 (rxn45763)
- O2 + 2 H+ + 4beta-Hydroxymethyl-4alpha-methyl-5alpha-cholest-7-en-3beta-ol + 2 FERROCYTOCHROME-B5 <=> 2 H2O + 3beta-Hydroxy-4beta-methyl-5alpha-cholest-7-ene-4alpha-carbaldehyde + 2 FERRICYTOCHROME-B5 (rxn45775)
- O2 + 2 H+ + 2 FERROCYTOCHROME-B5 + Gamma-linolenoyl-groups <=> 2 H2O + 2 FERRICYTOCHROME-B5 + CPD-17410 (rxn45860, EC 1.14.19.33)
- O2 + 2 H+ + 1-Hexadecanoyl-2-(9Z-octadecenoyl)-sn-glycero-3-phosphocholine + 2 FERROCYTOCHROME-B5 <=> 2 H2O + 1-16:0-2-18:2-phosphatidylcholine + 2 FERRICYTOCHROME-B5 (rxn45979)
- O2 + 2 H+ + 2 FERROCYTOCHROME-B5 + ergost-7-enol <=> 2 H2O + 2 FERRICYTOCHROME-B5 + ergosta-5,7-dienol (rxn46108)
- O2 + 2 H+ + Ceramide + 2 FERROCYTOCHROME-B5 <=> 2 H2O + 2 FERRICYTOCHROME-B5 + Sphinga-4E-8E-dienine-Ceramides (rxn46122, EC 1.14.19.18)
- O2 + 2 H+ + 2 FERROCYTOCHROME-B5 + a [glycerolipid]-(11Z,14Z)-icosa-11,14-dienoate <=> 2 H2O + 2 FERRICYTOCHROME-B5 + CPD-17283 (rxn46128, EC 1.14.19.4)
- O2 + H+ + 4alpha-formyl-5alpha-cholesta-7,24-dien-3beta-ol + 2 FERROCYTOCHROME-B5 <=> H2O + 4alpha-carboxy-5alpha-cholesta-7,24-dien-3beta-ol + 2 FERRICYTOCHROME-B5 (rxn46175)
- O2 + 2 H+ + 1,2-(9Z-octadecenoyl)-sn-glycero-3-phosphocholine + 2 FERROCYTOCHROME-B5 <=> 2 H2O + 1-(9Z-octadecenoyl)-2-(9Z,12Z-octadecadienoyl)-sn-glycero-3-phosphocholine + 2 FERRICYTOCHROME-B5 (rxn46310)
- O2 + 2 H+ + 2 FERROCYTOCHROME-B5 + CPD-17281 <=> 2 H2O + 2 FERRICYTOCHROME-B5 + CPD-17282 (rxn46327)
- O2 + 2 H+ + 4alpha-hydroxymethyl-ergosta-7,24(241)-dien-3beta-ol + 2 FERROCYTOCHROME-B5 <=> 2 H2O + 4alpha-formyl-ergosta-7,24(241)-dien-3beta-ol + 2 FERRICYTOCHROME-B5 (rxn46397)
- O2 + 2 H+ + 2 FERROCYTOCHROME-B5 + 1-Alkyl-2-acyl-glycerol-P-Etn <=> 2 H2O + Alkyl-enyl-acyl-gly-P-EtOH-amines + 2 FERRICYTOCHROME-B5 (rxn46449)
- O2 + 2 H+ + (11Z,14Z,17Z)-icosa-11,14,17-trienoyl-CoA + 2 FERROCYTOCHROME-B5 <=> 2 H2O + (8Z,11Z,14Z,17Z)-Icosatetraenoyl-CoA + 2 FERRICYTOCHROME-B5 (rxn46503)
- O2 + 2 H+ + Cycloartenol + 2 FERROCYTOCHROME-B5 <=> H2O + 30-hydroxycycloartenol + 2 FERRICYTOCHROME-B5 (rxn46533)
- O2 + 2 H+ + 2 FERROCYTOCHROME-B5 + Linoleoyl-groups <=> 2 H2O + 2 FERRICYTOCHROME-B5 + a [glycerolipid]-(9Z,11E,13E)-octadecatrienoate (rxn46665)
- O2 + 2 H+ + 2 FERROCYTOCHROME-B5 + Linoleoyl-groups <=> 2 H2O + 2 FERRICYTOCHROME-B5 + Glycerolipid-crepenynate (rxn46699, EC 1.14.19.39)
- O2 + 2 H+ + 2 FERROCYTOCHROME-B5 + CPD-17396 <=> 2 H2O + 2 FERRICYTOCHROME-B5 + CPD-17397 (rxn46827)
- 3 O2 + 5 H+ + 4,4-Dimethyl-5alpha-cholest-7-en-3beta-ol + 6 FERROCYTOCHROME-B5 <=> 4 H2O + 3beta-Hydroxy-4beta-methyl-5alpha-cholest-7-ene-4alpha-carboxylate + 6 FERRICYTOCHROME-B5 (rxn46833)
- O2 + 2 H+ + 2 FERROCYTOCHROME-B5 + Phytoceramides <=> 2 H2O + 2 FERRICYTOCHROME-B5 + 4-Hydroxysphing-8E-enine-ceramides (rxn46858)
- O2 + 2 H+ + 2 FERROCYTOCHROME-B5 + CPD-17400 <=> 2 H2O + 2 FERRICYTOCHROME-B5 + CPD-17399 (rxn46979)
- O2 + 2 H+ + 2 FERROCYTOCHROME-B5 + Linoleoyl-groups <=> 2 H2O + 2 FERRICYTOCHROME-B5 + Gamma-linolenoyl-groups (rxn47027)
- O2 + 2 H+ + 8,11,14-Icosatrienoyl-CoA + 2 FERROCYTOCHROME-B5 <=> 2 H2O + Arachidonyl-CoA + 2 FERRICYTOCHROME-B5 (rxn47041, EC 1.14.19.44)
- O2 + 2 H+ + 4alpha-hydroxymethyl-5alpha-cholesta-7,24-dien-3beta-ol + 2 FERROCYTOCHROME-B5 <=> 2 H2O + 4alpha-formyl-5alpha-cholesta-7,24-dien-3beta-ol + 2 FERRICYTOCHROME-B5 (rxn47049)
- O2 + 2 H+ + 4-methylzymosterol + 2 FERROCYTOCHROME-B5 <=> H2O + 4alpha-hydroxymethyl-5alpha-cholesta-8,24-dien-3beta-ol + 2 FERRICYTOCHROME-B5 (rxn47112)
- O2 + H+ + 4alpha-formyl-ergosta-7,24(241)-dien-3beta-ol + 2 FERROCYTOCHROME-B5 <=> H2O + 4alpha-carboxy-ergosta-7,24(241)-dien-3beta-ol + 2 FERRICYTOCHROME-B5 (rxn47124)
- O2 + 2 H+ + 1-16:0-2-18:2-phosphatidylcholine + 2 FERROCYTOCHROME-B5 <=> 2 H2O + 1-16:0-2-18:3-phosphatidylcholine + 2 FERRICYTOCHROME-B5 (rxn47168)
- O2 + 2 H+ + (8Z,11Z,14Z,17Z)-Icosatetraenoyl-CoA + 2 FERROCYTOCHROME-B5 <=> 2 H2O + eicosapentaenoyl CoA + 2 FERRICYTOCHROME-B5 (rxn47257)
- O2 + 2 H+ + 14-Demethyllanosterol + 2 FERROCYTOCHROME-B5 <=> H2O + 4alpha-hydroxymethyl-4beta-methyl-5alpha-cholesta-8,24-dien-3beta-ol + 2 FERRICYTOCHROME-B5 (rxn47322)
- O2 + 2 H+ + cis-octadec-9-enoyl-coa + 2 FERROCYTOCHROME-B5 <=> H2O + 2 FERRICYTOCHROME-B5 + 12-hydroxy-9-octadecenoyl-CoA (rxn47352)
- O2 + 2 H+ + CPD3DJ-82 + 2 FERROCYTOCHROME-B5 <=> 2 H2O + Ceramide + 2 FERRICYTOCHROME-B5 (rxn47461)
- O2 + 2 H+ + (11E)-Tetradecenoyl-CoA + 2 FERROCYTOCHROME-B5 <=> 2 H2O + 2 FERRICYTOCHROME-B5 + (9Z,11E)-tetradec-9,11-dienoyl-CoA (rxn47480)
- O2 + 2 H+ + 4alpha-hydroxymethyl-stigmasta-7,24(241)-dien-3beta-ol + 2 FERROCYTOCHROME-B5 <=> 2 H2O + 4alpha-formyl-stigmasta-7,24(241)-dien-3beta-ol + 2 FERRICYTOCHROME-B5 (rxn47499)
- O2 + 2 H+ + 1-(9Z-octadecenoyl)-2-(9Z,12Z,15Z-octadecatrienoyl)-sn-glycero-3-phosphocholine + 2 FERROCYTOCHROME-B5 <=> 2 H2O + 1-(9Z,12Z-octadecadienoyl)-2-(9Z,12Z,15Z-octadecatrienoyl)-sn-glycero-3-phosphocholine + 2 FERRICYTOCHROME-B5 (rxn47544)
- O2 + 2 H+ + Icosanoyl-CoA + 2 FERROCYTOCHROME-B5 <=> 2 H2O + delta5-eicosenoyl-CoA + 2 FERRICYTOCHROME-B5 (rxn47634, EC 1.14.19.10)
- O2 + 2 H+ + 4alpha-hydroxymethyl-4beta-methyl-5alpha-cholesta-8,24-dien-3beta-ol + 2 FERROCYTOCHROME-B5 <=> 2 H2O + 4alpha-formyl-4beta-methyl-5alpha-cholesta-8,24-dien-3beta-ol + 2 FERRICYTOCHROME-B5 (rxn47706)
- 3 O2 + 5 H+ + Cycloartenol + 6 FERROCYTOCHROME-B5 <=> 4 H2O + 4alpha-carboxy,4beta,14alpha-dimethyl-9beta,19-cyclo-5alpha-cholest-24-en-3beta-ol + 6 FERRICYTOCHROME-B5 (rxn47713)
- O2 + 2 H+ + 1-18:3-2-18:2-phosphatidylcholine + 2 FERROCYTOCHROME-B5 <=> 2 H2O + 1,2-(9Z,12Z,15Z-octadecatrienoyl)-sn-glycero-3-phosphocholine + 2 FERRICYTOCHROME-B5 (rxn47818)
- O2 + H+ + 4alpha-formyl-5alpha-cholesta-8-en-3beta-ol + 2 FERROCYTOCHROME-B5 <=> H2O + 4alpha-carboxy-5alpha-cholesta-8-en-3beta-ol + 2 FERRICYTOCHROME-B5 (rxn47822)
- O2 + H+ + 4alpha-formyl-4beta-methyl-5alpha-cholesta-8-en-3beta-ol + 2 FERROCYTOCHROME-B5 <=> H2O + 4alpha-carboxy-4beta-methyl-5alpha-cholesta-8-en-3beta-ol + 2 FERRICYTOCHROME-B5 (rxn47955)
- O2 + H+ + 3beta-Hydroxy-4beta-methyl-5alpha-cholest-7-ene-4alpha-carbaldehyde + 2 FERROCYTOCHROME-B5 <=> H2O + 3beta-Hydroxy-4beta-methyl-5alpha-cholest-7-ene-4alpha-carboxylate + 2 FERRICYTOCHROME-B5 (rxn47996)
- O2 + 2 H+ + 2 FERROCYTOCHROME-B5 + CPD-17485 <=> 2 H2O + 2 FERRICYTOCHROME-B5 + CPD-17486 (rxn48173)
- O2 + 2 H+ + 2 FERROCYTOCHROME-B5 + (11Z,14Z,17Z)-icosatrienoyl-lipid <=> 2 H2O + 2 FERRICYTOCHROME-B5 + CPD-17281 (rxn48218)
- O2 + 2 H+ + 30-hydroxycycloartenol + 2 FERROCYTOCHROME-B5 <=> 2 H2O + 4alpha-formyl,4beta,14alpha-dimethyl-9beta,19-cyclo-5alpha-cholest-24-en-3beta-ol + 2 FERRICYTOCHROME-B5 (rxn48242)
- O2 + 2 H+ + 2 FERROCYTOCHROME-B5 + Sphinga-4E-8E-dienine-Ceramides <=> 2 H2O + 2 FERRICYTOCHROME-B5 + Sphing-4-8-10-trienine-ceramides (rxn48245, EC 1.14.19.19)
- O2 + 2 H+ + 2 FERROCYTOCHROME-B5 + 22-dihydrochondrillasterol <=> 2 H2O + 2 FERRICYTOCHROME-B5 + 24S-ethylcholesta-5,7-dien-3beta-ol (rxn48301)
- O2 + 2 H+ + ACYL-COA + 2 FERROCYTOCHROME-B5 <=> 2 H2O + Delta-11-acyl-CoAs + 2 FERRICYTOCHROME-B5 (rxn48331)
- 3 O2 + 5 H+ + 4alpha-methyl-cholesta-8-enol + 6 FERROCYTOCHROME-B5 <=> 4 H2O + 4alpha-carboxy-5alpha-cholesta-8-en-3beta-ol + 6 FERRICYTOCHROME-B5 (rxn48353)
- O2 + 2 H+ + 2 FERROCYTOCHROME-B5 + Delta7-Steroids <=> 2 H2O + 2 FERRICYTOCHROME-B5 (rxn48381)
- O2 + 2 H+ + 1-18:2-2-18:1-phosphatidylcholine + 2 FERROCYTOCHROME-B5 <=> 2 H2O + 1,2-(9Z,12Z-octadecadienoyl)-sn-glycero-3-phosphocholine + 2 FERRICYTOCHROME-B5 (rxn48402)
- O2 + 2 H+ + avenasterol + 2 FERROCYTOCHROME-B5 <=> 2 H2O + 5-Dehydroavenasterol + 2 FERRICYTOCHROME-B5 (rxn48457)
- O2 + 2 H+ + Linoleoyl-CoA + 2 FERROCYTOCHROME-B5 <=> 2 H2O + alpha-Linolenoyl-CoA + 2 FERRICYTOCHROME-B5 (rxn48490)
- O2 + 2 H+ + (11Z,14Z,17Z)-icosa-11,14,17-trienoyl-CoA + 2 FERROCYTOCHROME-B5 <=> 2 H2O + (5Z,11Z,14Z,17Z)-icosa-5,11,14,17-tetraenoyl-CoA + 2 FERRICYTOCHROME-B5 (rxn48528)
- 3 O2 + 5 H+ + 6 FERROCYTOCHROME-B5 + cyclolaudenol <=> 4 H2O + 6 FERRICYTOCHROME-B5 + 4beta-carboxycyclolaudenol (rxn57236)
- O2 + 2 H+ + 8,11,14-Icosatrienoate + 2 FERROCYTOCHROME-B5 <=> 2 H2O + Arachidonate + 2 FERRICYTOCHROME-B5 (rxn57305)
- O2 + 2 H+ + 2 FERROCYTOCHROME-B5 + isoavenasterol <=> 2 H2O + 2 FERRICYTOCHROME-B5 + 5-dehydroisoavenasterol (rxn57363)
- O2 + 2 H+ + CPD3DJ-82 + 2 FERROCYTOCHROME-B5 <=> H2O + Ceramide II + 2 FERRICYTOCHROME-B5 (rxn57616)
- O2 + 2 H+ + Cycloartenol + 2 FERROCYTOCHROME-B5 <=> H2O + 2 FERRICYTOCHROME-B5 + (3beta,9beta)-4alpha-demethyl-4alpha-methylhydroxy-9,19-cyclolanost-24-en-3-ol (rxn57828)
- O2 + H+ + 2 FERROCYTOCHROME-B5 + 4alpha-formyl-5alpha-cholest-7-en-3beta-ol <=> H2O + 3beta-Hydroxy-5alpha-cholest-7-ene-4alpha-carboxylate + 2 FERRICYTOCHROME-B5 (rxn57867)
- O2 + H+ + 2 FERROCYTOCHROME-B5 + (24E)-4alpha-formyl-stigmasta-7,24(241)-dien-3beta-ol <=> H2O + 2 FERRICYTOCHROME-B5 + (24E)-4alpha-carboxy-stigmasta-7,24(241)-dien-3beta-ol (rxn57878)
- O2 + 2 H+ + 2 FERROCYTOCHROME-B5 + 1-O-(13-methyltetradecyl)-2-(13-methyltetradecanoyl)-sn-glycero-3-phosphoethanolamine <=> 2 H2O + 2 FERRICYTOCHROME-B5 + 1-O-(1Z-13-methyltetradecenyl)-2-(13-methyltetradecanoyl)-sn-glycero-3-phosphoethanolamine (rxn58098)
- O2 + H+ + 2 FERROCYTOCHROME-B5 + (3beta,9beta)-4alpha-demethyl-4alpha-formyl-9,19-cyclolanost-3-ol <=> H2O + 2 FERRICYTOCHROME-B5 + (3beta,9beta)-4alpha-demethyl-4alpha-carboxy-9,19-cyclolanost-3-ol (rxn58384)
- 3 O2 + 5 H+ + Lophenol + 6 FERROCYTOCHROME-B5 <=> 4 H2O + 3beta-Hydroxy-5alpha-cholest-7-ene-4alpha-carboxylate + 6 FERRICYTOCHROME-B5 (rxn58434)
- 3 O2 + 5 H+ + 24(25)-dihydrocycloartenol + 6 FERROCYTOCHROME-B5 <=> 4 H2O + 6 FERRICYTOCHROME-B5 + (3beta,9beta)-4alpha-demethyl-4alpha-carboxy-9,19-cyclolanost-3-ol (rxn58494)
- 3 O2 + 5 H+ + Cycloartenol + 6 FERROCYTOCHROME-B5 <=> 4 H2O + 6 FERRICYTOCHROME-B5 + (3beta,9beta)-4alpha-demethyl-4alpha-carboxy-9,19-cyclolanost-24-en-3-ol (rxn58570)
- 3 O2 + 5 H+ + 6 FERROCYTOCHROME-B5 + (24E)-24-ethylidenelophenol <=> 4 H2O + 6 FERRICYTOCHROME-B5 + (24E)-4alpha-carboxy-stigmasta-7,24(241)-dien-3beta-ol (rxn58654)
- O2 + 2 H+ + 2 FERROCYTOCHROME-B5 + (3beta,9beta)-4alpha-demethyl-4alpha-methylhydroxy-9,19-cyclolanost-24-en-3-ol <=> 2 H2O + 2 FERRICYTOCHROME-B5 + (3beta,9beta)-4alpha-demethyl-4alpha-formyl-9,19-cyclolanost-24-en-3-ol (rxn59511)
- O2 + 2 H+ + Ceramide II + 2 FERROCYTOCHROME-B5 <=> 2 H2O + 2 FERRICYTOCHROME-B5 + 4-Hydroxysphing-8E-enine-ceramides (rxn59649)
- O2 + 2 H+ + Lophenol + 2 FERROCYTOCHROME-B5 <=> H2O + 2 FERRICYTOCHROME-B5 + 4alpha-hydroxymethyl-5alpha-cholest-7-en-3beta-ol (rxn59683)
- O2 + 2 H+ + 2 FERROCYTOCHROME-B5 + (24E)-24-ethylidenelophenol <=> H2O + 2 FERRICYTOCHROME-B5 + (24E)-4alpha-hydroxymethyl-stigmasta-7,24(241)-dien-3beta-ol (rxn59687)
- 3 O2 + 5 H+ + 6 FERROCYTOCHROME-B5 + 4alpha-methyl ergosta-8,25(27)-dienol <=> 4 H2O + 6 FERRICYTOCHROME-B5 + 4alpha-carboxy-ergosta-8,25(27)-dienol (rxn59735)
- O2 + 2 H+ + 1,3-eicosanediol, 2-amino- + 2 FERROCYTOCHROME-B5 <=> H2O + 2 FERRICYTOCHROME-B5 + (4R)-hydroxyeicosasphinganine (rxn59742)
- O2 + 2 H+ + 24(25)-dihydrocycloartenol + 2 FERROCYTOCHROME-B5 <=> H2O + 2 FERRICYTOCHROME-B5 + (3beta,9beta)-4alpha-demethyl-4alpha-methylhydroxy-9,19-cyclolanost-3-ol (rxn59834)
- O2 + 2 H+ + 2 FERROCYTOCHROME-B5 + a very-long-chain phytoceramide <=> H2O + 2 FERRICYTOCHROME-B5 + a very-long-chain (2'R)-2'-hydroxy-phytoceramide (rxn59887)
- O2 + H+ + 2 FERROCYTOCHROME-B5 + (3beta,9beta)-4alpha-demethyl-4alpha-formyl-9,19-cyclolanost-24-en-3-ol <=> H2O + 2 FERRICYTOCHROME-B5 + (3beta,9beta)-4alpha-demethyl-4alpha-carboxy-9,19-cyclolanost-24-en-3-ol (rxn60274)
- O2 + 2 H+ + 2 FERROCYTOCHROME-B5 + 4alpha-hydroxymethyl-5alpha-cholest-7-en-3beta-ol <=> 2 H2O + 2 FERRICYTOCHROME-B5 + 4alpha-formyl-5alpha-cholest-7-en-3beta-ol (rxn60447)
- O2 + 2 H+ + 2 FERROCYTOCHROME-B5 + (24E)-4alpha-hydroxymethyl-stigmasta-7,24(241)-dien-3beta-ol <=> 2 H2O + 2 FERRICYTOCHROME-B5 + (24E)-4alpha-formyl-stigmasta-7,24(241)-dien-3beta-ol (rxn60450)
- O2 + 2 H+ + 2 FERROCYTOCHROME-B5 + (3beta,9beta)-4alpha-demethyl-4alpha-methylhydroxy-9,19-cyclolanost-3-ol <=> 2 H2O + 2 FERRICYTOCHROME-B5 + (3beta,9beta)-4alpha-demethyl-4alpha-formyl-9,19-cyclolanost-3-ol (rxn60599)